Pathway: isopentenyl diphosphate biosynthesis via DXP pathway
Organism: Treponema pallidum (strain DSM 117211 / Nichols)

Class: Isoprenoid biosynthesis

Sub-pathway: isopentenyl diphosphate from 1-deoxy-D-xylulose 5-phosphate
Step 1 of 6: 1-deoxy-D-xylulose 5-phosphate reductoisomerase, gene dxr (TP_0601), UniProt O83610, EC 1.1.1.267
  1-deoxy-D-xylulose 5-phosphate + NADPH + H(+) => 2-C-methyl-D-erythritol 4-phosphate + NADP(+) [RHEA:13717]
  Cofactors: Mg(2+), Mn(2+)
  Evidence for the pathway: by sequence model
Step 2 of 6: Bifunctional enzyme IspD/IspF, gene ispDF (TP_0512), UniProt O83525, EC 2.7.7.60, 4.6.1.12
  2-C-methyl-D-erythritol 4-phosphate + CTP + H(+) = 4-CDP-2-C-methyl-D-erythritol + diphosphate [RHEA:13429]
  4-CDP-2-C-methyl-D-erythritol 2-phosphate = 2-C-methyl-D-erythritol 2,4-cyclic diphosphate + CMP [RHEA:23864]
  Cofactors: a divalent metal cation
  Evidence for the pathway: by sequence model
Step 3 of 6: 4-diphosphocytidyl-2-C-methyl-D-erythritol kinase, gene ispE (TP_0371), UniProt O83386, EC 2.7.1.148
  4-CDP-2-C-methyl-D-erythritol + ATP = 4-CDP-2-C-methyl-D-erythritol 2-phosphate + ADP + H(+) [RHEA:18437]
  Function: Catalyzes the phosphorylation of the position 2 hydroxy group of 4-diphosphocytidyl-2C-methyl-D-erythritol.
  Evidence for the pathway: by sequence model
Step 4 of 6: Bifunctional enzyme IspD/IspF, gene ispDF (TP_0512), UniProt O83525, EC 2.7.7.60, 4.6.1.12
  2-C-methyl-D-erythritol 4-phosphate + CTP + H(+) = 4-CDP-2-C-methyl-D-erythritol + diphosphate [RHEA:13429]
  4-CDP-2-C-methyl-D-erythritol 2-phosphate = 2-C-methyl-D-erythritol 2,4-cyclic diphosphate + CMP [RHEA:23864]
  Cofactors: a divalent metal cation
  Function: Bifunctional enzyme that catalyzes the formation of 4-diphosphocytidyl-2-C-methyl-D-erythritol from CTP and 2-C-methyl-D-erythritol 4-phosphate (MEP) (IspD), and catalyzes the conversion of 4-diphosphocytidyl-2-C-methyl-D-erythritol 2-phosphate (CDP-ME2P) to 2-C-methyl-D-erythritol 2,4-cyclodiphosphate (ME-CPP) with a corresponding release of cytidine 5-monophosphate (CMP) (IspF).
  Evidence for the pathway: by sequence model
Step 5 of 6: 4-hydroxy-3-methylbut-2-en-1-yl diphosphate synthase (flavodoxin), gene ispG (TP_0446), UniProt O83460, EC 1.17.7.3
  (2E)-4-hydroxy-3-methylbut-2-enyl diphosphate + oxidized [flavodoxin] + H2O + 2 H(+) = 2-C-methyl-D-erythritol 2,4-cyclic diphosphate + reduced [flavodoxin] [RHEA:43604]
  Cofactors: [4Fe-4S] cluster
  Evidence for the pathway: by sequence model
Step 6 of 6: 4-hydroxy-3-methylbut-2-enyl diphosphate reductase, gene ispH (TP_0547), UniProt O83558, EC 1.17.7.4
  isopentenyl diphosphate + 2 oxidized [2Fe-2S]-[ferredoxin] + H2O = (2E)-4-hydroxy-3-methylbut-2-enyl diphosphate + 2 reduced [2Fe-2S]-[ferredoxin] + 2 H(+) [RHEA:24488]
  dimethylallyl diphosphate + 2 oxidized [2Fe-2S]-[ferredoxin] + H2O = (2E)-4-hydroxy-3-methylbut-2-enyl diphosphate + 2 reduced [2Fe-2S]-[ferredoxin] + 2 H(+) [RHEA:24825]
  Cofactors: [4Fe-4S] cluster
  Evidence for the pathway: by sequence model
